Relations of Homo sapiens SNAPC3 in Comparative Toxicogenomics Database, through Pathway Commons
Pathway Commons computed the links between genes from records about chemicals. Many just mean that two genes share a chemical or a treatment in the cited papers.

SNAPC3 has its expression controlled by INS [PMID 28628672]; NOG [PMID 27188386].
SNAPC3 is affected by 3-isobutyl-1-methyl-7H-xanthine [PMID 28628672]; Nicotine [PMID 16949557]; Vincristine [PMID 23649840]; aflatoxin B1 [PMID 19770486, 27153756, 30157460]; aristolochic acid A [PMID 33212167]; atrazine [PMID 22378314]; benzo[a]pyrene [PMID 27901495]; bisphenol F [PMID 28628672]; carmustine [PMID 15980968]; coumestrol [PMID 19167446]; dexamethasone [PMID 28628672]; dorsomorphin [PMID 27188386]; doxorubicin [PMID 29803840]; entinostat [PMID 26272509, 27188386]; hydrogen peroxide [PMID 18951874]; indometacin [PMID 28628672]; methylmercury chloride [PMID 28001369]; nickel atom [PMID 23195993]; sodium arsenite [PMID 29319823]; sunitinib [PMID 31533062]; temozolomide [PMID 31758290]; titanium dioxide [PMID 34973136]; valproic acid [PMID 23179753, 25192806, 26272509, 27188386, 28001369].